Graphite
Mytilus galloprovincialis, Comparative Toxicogenomics Database, MeSH D006108

Graphite results in increased activity of protein:
- CAT (PMID 31229880)

Interactions in context:
- triphenyl phosphate inhibits the reaction [Graphite results in increased activity of CAT protein] (PMID 31229880)

Effects on cell and tissue processes:
- Graphite inhibits the reaction [[triphenyl phosphate results in increased positive regulation of transferase activity] which results in increased glutathione transferase activity], in Digestive System, Exocrine Glands (PMID 31229880)
- Graphite inhibits the reaction [triphenyl phosphate results in increased negative regulation of glutathione peroxidase activity], in Digestive System, Exocrine Glands (PMID 31229880)
- Graphite results in increased positive regulation of glutathione peroxidase activity, in Digestive System, Exocrine Glands (PMID 31229880)
- triphenyl phosphate inhibits the reaction [Graphite results in increased positive regulation of glutathione peroxidase activity], in Digestive System, Exocrine Glands (PMID 31229880)
- Graphite results in increased positive regulation of superoxide dismutase activity, in Digestive System, Exocrine Glands (PMID 31229880)
- Graphite inhibits the reaction [triphenyl phosphate results in increased positive regulation of transferase activity], in Digestive System, Exocrine Glands (PMID 31229880)
- Graphite results in increased response to oxidative stress, in Digestive System, Exocrine Glands (PMID 31229880)
- [Graphite results in increased response to oxidative stress] which results in increased abundance of Glutathione, in Digestive System, Exocrine Glands (PMID 31229880)
- triphenyl phosphate inhibits the reaction [Graphite results in increased response to oxidative stress], in Digestive System, Exocrine Glands (PMID 31229880)
- triphenyl phosphate inhibits the reaction [[Graphite results in increased response to oxidative stress] which results in increased abundance of Glutathione], in Digestive System, Exocrine Glands (PMID 31229880)
- [triphenyl phosphate results in decreased response to toxic substance] which results in decreased susceptibility to Graphite, in Digestive System, Exocrine Glands (PMID 31229880)
